Caption: Mechanisms of action of PBM. The two principal chromophores are cytochrome c oxidase (CCO) which is unit IV in the mitochondrial respiratory chain, and TRPV ion channels. Photon absorption leads to dissociation of inhibitory nitric oxide from CCO leading to increased enzyme activity and raised ATP production and a burst of reactive oxygen species. The extra ATP produced can activate the Na+/K+ ATPase pump. Another type of calcium ion channel called “transient receptor potential vanilloid” (TRPV) is activated by both visible and infrared light. Calcium signaling is a very important pathway in multiple cell types.
Paper: Infrared and Skin: Friend or Foe. Daniel Barolet, et al. J Photochem Photobiol B. ;155:78-85. PMC4745411, F4
Pathway figure: Mechanisms of action of PBM
